Reaction: diphosphate + sesquithujene = (2E,6E)-farnesyl diphosphate
Mass and charge balanced.
Compounds:
- diphosphate (MNXM11; chebi:33019), HO7P2, charge -3, SMILES [H]OP(=O)([O-])OP(=O)([O-])[O-]
- sesquithujene (MNXM738599; chebi:63711), C15H24, charge 0, SMILES CC(C)=CCC[C@H](C)[C@@]12CC=C(C)[C@@H]1C2
- (2E,6E)-farnesyl diphosphate (MNXM1363833; chebi:175763), C15H25O7P2, charge -3, SMILES CC(C)=CCC/C(C)=C/CC/C(C)=C/COP(=O)([O-])OP(=O)([O-])[O-]

The same reaction in each source database:
- KEGG: trans,trans-Farnesyl diphosphate <=> Sesquithujene + Diphosphate
- MetaCyc: (2E,6E)-farnesyl diphosphate => 7-epi-sesquithujene + diphosphate
- Rhea: (2E,6E)-farnesyl diphosphate = sesquithujene + diphosphate
- ModelSEED: Farnesyldiphosphate = PPi + H+ + Sesquithujene

Names: (2E,6E)-farnesyl-diphosphate diphosphate-lyase (sesquithujene-forming); 7-epi-sesquithujene synthase; R09902; sesquithujene synthase
EC numbers: 4.2.3.101 (7-epi-sesquithujene synthase); 4.2.3.102 (sesquithujene synthase)
Source identifiers: KEGG R09902, MetaCyc RXN-12837, Rhea 31991, ModelSEED rxn16740
MetaNetX MNXR150678
